Reaction: NADP+ + 1,3-Butanediol <-> Unknown + H+ + NADPH (SABIO-RK)

Pyrococcus furiosus: alcohol dehydrogenase (EC 1.1.1.1), adhA (O73949). Source: Genetic and biochemical characterization of a short-chain alcohol dehydrogenase from the hyperthermophilic archaeon Pyrococcus furiosus (PMID 11358525).
  NADP+ + 1,3-Butanediol => Unknown + NADPH + H+